# MASP1
Organism: Homo sapiens

Complexes listed under this subunit:
MASP1, COLEC10 [KEGG-MEDICUS]
MASP1 x2 [PDB; PDB:3dem, PDB:3gov, PDB:4kkd]
FCN3-MASP1 lectin-protease complex: FCN3, MASP1 x2 [ComplexPortal, KEGG-MEDICUS; PMID 14755292, 17215869, 11907111, 26489954; PDB:3gov, PDB:2j64, PDB:3dem, PDB:2j5z, PDB:4aqb]